# NA
Organism: Homo sapiens

Ligands in cell-cell communication lists:
1. CCL11 (Eotaxin): listed by iTALK; cytokine
2. CCL2 (C-C motif chemokine 2): listed by iTALK; cytokine
3. CCL3 (C-C motif chemokine 3): listed by iTALK; cytokine
4. CCL4 (C-C motif chemokine 4): listed by iTALK; cytokine
5. CCL5 (C-C motif chemokine 5): listed by iTALK; cytokine
6. CCL7 (C-C motif chemokine 7): listed by iTALK; cytokine
7. CXCL1 (Growth-regulated alpha protein): listed by iTALK; cytokine
8. CXCL10 (C-X-C motif chemokine 10): listed by iTALK; cytokine
9. CXCL12 (Stromal cell-derived factor 1): listed by iTALK; cytokine
10. CXCL5 (C-X-C motif chemokine 5): listed by iTALK; cytokine
11. CXCL8 (Interleukin-8): listed by iTALK; cytokine
12. PPBP (Platelet basic protein): listed by iTALK; cytokine